UMP biosynthesis via de novo pathway in Ralstonia pickettii (strain 12J)

Class: Pyrimidine metabolism

Sub-pathway: (S)-dihydroorotate from bicarbonate
Step 2 of 3: Aspartate carbamoyltransferase catalytic subunit, gene pyrB (Rpic_0622), UniProt B2U7B1, EC 2.1.3.2
  carbamoyl phosphate + L-aspartate = N-carbamoyl-L-aspartate + phosphate + H(+) [RHEA:20013]
  Evidence for the pathway: by sequence model
Step 3 of 3: Dihydroorotase, gene pyrC (Rpic_0363), UniProt B2UFJ8, EC 3.5.2.3
  (S)-dihydroorotate + H2O = N-carbamoyl-L-aspartate + H(+) [RHEA:24296]
  Cofactors: Zn(2+)
  Function: Catalyzes the reversible cyclization of carbamoyl aspartate to dihydroorotate.
  Evidence for the pathway: by sequence model

Sub-pathway: UMP from orotate
Step 1 of 2: Orotate phosphoribosyltransferase, gene pyrE (Rpic_0041), UniProt B2UD27, EC 2.4.2.10
  orotidine 5'-phosphate + diphosphate = orotate + 5-phospho-alpha-D-ribose 1-diphosphate [RHEA:10380]
  Cofactors: Mg(2+)
  Evidence for the pathway: by sequence model
Step 2 of 2: Orotidine 5'-phosphate decarboxylase, gene pyrF (Rpic_3018), UniProt B2UCD6, EC 4.1.1.23
  orotidine 5'-phosphate + H(+) = UMP + CO2 [RHEA:11596]
  Evidence for the pathway: by sequence model
